BcLAE1 is involved in the regulation of ABA biosynthesis in Botrytis cinerea TB-31
The BcLAE1 is involved in the regulation of ABA biosynthesis in Botrytis cinerea TB-31. Zhao Wei, et al. Front Microbiol. 2022;13:969499. PMC9386520, F3

Schematic of metabolic pathways associated with ABA production affected by Bclae1 deletion. The red arrows indicate upregulated pathways, blue arrows indicate downregulated pathways, and black arrows indicate pathways that were not observably regulated. The red dashed box annotates the GYC pathway (log2 |fold change| ≥ 1, value of p < 0.05 and RPKM of at least one sample larger than 1).

Candidate Homo sapiens genes, from OCR of the figure and alias matching: INPP5E
